Reaction: Reduced acceptor + Vitamin B12 = Cbl + Acceptor
Not balanced or not checked.

The same reaction in each source database:
- KEGG: Vitamin B12 + Reduced acceptor <=> Cob(I)alamin + Acceptor

Names: gentamicin X2 methyltransferase
EC numbers: 2.1.1.390 (gentamicin X2 methyltransferase)
Source identifiers: KEGG R13183
MetaNetX MNXR199219
